DGAT1 (Homo sapiens): relations recorded in Comparative Toxicogenomics Database
Pathway Commons computed the links between genes from records about chemicals. Many just mean that two genes share a chemical or a treatment in the cited papers.

DGAT1 has its expression controlled by MIR26A1 [PMID 30402207]; NFE2L2.
DGAT1 is affected by 4,4'-sulfonyldiphenol [PMID 34186270]; 4-phenylbutyric acid [PMID 36670177]; Aflatoxin B2 alpha [PMID 30157460]; Arsenic [PMID 25304211]; FR900359 [PMID 37730182]; GW 4064 [PMID 30611723]; Licochalcone B [PMID 33647349]; O-methyleugenol [PMID 32234424]; Tris(2-ethylhexyl) phosphate [PMID 30966736]; acrylamide [PMID 32763439]; aflatoxin B1 [PMID 20106945, 27153756]; amiodarone [PMID 32651653]; aristolochic acid A [PMID 33212167]; benzo[a]pyrene [PMID 20106945, 27901495, 32234424]; benzo[a]pyrene diol epoxide I [PMID 19150397]; bisphenol A [PMID 25181051, 25748669, 30903817, 33221593, 34186270, 36670177]; cadmium atom [PMID 35301059]; caffeine [PMID 35688186]; cisplatin [PMID 27392435]; copper(II) sulfate [PMID 19549813]; cyclosporin A [PMID 20106945, 21632981, 25562108, 27989131]; dexamethasone [PMID 25047013]; diazinon [PMID 22964155]; dicrotophos [PMID 28302478]; doxorubicin [PMID 19915844, 29803840].
DGAT1 is affected by ethanol [PMID 18620774, 19167417, 20637825, 24144995, 24146112, 29317476]; exendin-4 [PMID 30253173]; farnesol [PMID 30611723]; glycidyl methacrylate [PMID 36641056]; hydrogen peroxide [PMID 29317476]; menadione [PMID 20044591]; methotrexate [PMID 17400583]; oleic acid [PMID 30611723]; ozone [PMID 35430440]; paracetamol [PMID 21420995, 33387578]; sodium arsenite [PMID 19822182, 29301061]; sulforaphane [PMID 36670177]; testosterone [PMID 33359661]; thimerosal [PMID 27188386]; triclosan [PMID 31714634]; valproic acid [PMID 25979313, 28001369, 29154799].